MNXR165654: deoxysarpagine hydroxylase

Reaction: reduced [NADPH--hemoprotein reductase] (MNXM1090405) + 10-deoxysarpagine (MNXM732383) + O2 (MNXM735438) = oxidized [NADPH--hemoprotein reductase] (MNXM1090406) + sarpagine (MNXM735628) + H2O (WATER)
Not balanced or not checked.
EC numbers: 1.14.14.136 (deoxysarpagine hydroxylase)

The same reaction in each source database:
- Rhea 14237: 10-deoxysarpagine + reduced [NADPH--hemoprotein reductase] + O2 = sarpagine + oxidized [NADPH--hemoprotein reductase] + H2O + H(+)
